Organism: Homo sapiens
Location: Cell membrane; Multi-pass membrane protein
General function: Involved in ligand-gated sodium channel activity
Specific function: Cation channel with high affinity for sodium, which is gated by extracellular protons and inhibited by the diuretic amiloride. Also permeable for Ca(2+), Li(+) and K(+). Generates a biphasic current with a fast inactivating and a slow sustained phase. Mediates glutamate-independent Ca(2+) entry into neurons upon acidosis. This Ca(2+) overloading is toxic for cortical neurons and may be in part responsible for ischemic brain injury. Heteromeric channel assembly seems to modulate channel properties. Functions as a postsynaptic proton receptor that influences intracellular Ca(2+) concentration and calmodulin-dependent protein kinase II phosphorylation and thereby the density of dendritic spines. Modulates activity in the circuits underlying innate fear
Domains: ASC (PF00858)

## Associated metabolites
Sodium; Salicylic acid; 4'-Hydroxydiclofenac (PMID 11588175); Amiloride (PMID 12401318, 15574747, 15758172, 16319075, 16685601)

## Gene Ontology
Component: cell part; membrane; membrane part; intrinsic to membrane; integral to membrane
Function: transporter activity; amiloride-sensitive sodium channel activity; sodium channel activity; cation channel activity; ion channel activity; ion transmembrane transporter activity; substrate-specific transmembrane transporter activity; transmembrane transporter activity
Process: cation transport; ion transport; monovalent inorganic cation transport; sodium ion transport; transport; establishment of localization

## References
PMID 15489334, PMID 16541075, PMID 11802773, PMID 9037075, PMID 10798398, PMID 12244121, PMID 12578970, PMID 15247234

Protein: Amiloride-sensitive cation channel 2, neuronal (gene ACCN2, UniProt P78348, HMDBP09053, locus 12q12); also called ASIC1, Acid-sensing ion channel 1, BNaC2, Brain sodium channel 2